Reaction: S-Adenosyl-L-methionine + TAF10-K189 <-> S-Adenosyl-L-homocysteine + TAF10-[monomethyl]K189 (SABIO-RK)
MetaNetX Reaction: MNXR172515

Homo sapiens: histone-lysine N-methyltransferase (EC 2.1.1.43), TAF10 (Q12962), SETD7 (Q8WTS6). Source: Structural basis for the methylation site specificity of SET7/9 (PMID 16415881).
  - TAF10-K189 + S-Adenosyl-L-methionine => S-Adenosyl-L-homocysteine + TAF10-[monomethyl]K189
  - S-Adenosyl-L-methionine + TAF10-K189 => S-Adenosyl-L-homocysteine + TAF10-[monomethyl]K189; rate law Michaelis-Menten; recombinant; pH 7, 30 °C; concentration(S-Adenosyl-L-methionine) 5e-05 M, kcat 0.006833 ± 0.0001667 s^-1, kcat/Km(TAF10-K189) 5.667e+08 ± 5e+07 M^-1 s^-1, Km(TAF10-K189) 1.2e-05 ± 1e-06 M, concentration(TAF10-K189) 5e-05 to 0.004 M
  - S-Adenosyl-L-methionine + TAF10-K189 => TAF10-[monomethyl]K189 + S-Adenosyl-L-homocysteine; rate law Michaelis-Menten; recombinant; pH 7, 30 °C; concentration(S-Adenosyl-L-methionine) 5e-05 M, concentration(TAF10-K189) 5e-05 to 0.004 M, Km(TAF10-K189) 1.2e-05 ± 3e-06 M, kcat/Km(TAF10-K189) 3.5e+09 ± 8.333e+08 M^-1 s^-1, kcat 0.04167 ± 0.001667 s^-1
  - TAF10-K189 + S-Adenosyl-L-methionine => TAF10-[monomethyl]K189 + S-Adenosyl-L-homocysteine; rate law Michaelis-Menten; recombinant; pH 7, 30 °C; concentration(TAF10-K189) 5e-05 to 0.004 M, kcat/Km(TAF10-K189) 4.833e+07 ± 3.333e+06 M^-1 s^-1, concentration(S-Adenosyl-L-methionine) 5e-05 M, kcat 0.02667 ± 0.001667 s^-1, Km(TAF10-K189) 0.00055 ± 1e-05 M
  - S-Adenosyl-L-methionine + TAF10-K189 => TAF10-[monomethyl]K189 + S-Adenosyl-L-homocysteine; rate law Michaelis-Menten; recombinant; pH 7, 30 °C; concentration(TAF10-K189) 5e-05 to 0.004 M, concentration(S-Adenosyl-L-methionine) 5e-05 M, Km(TAF10-K189) 0.00032 ± 7e-05 M, kcat/Km(TAF10-K189) 1.05e+08 ± 2.333e+07 M^-1 s^-1, kcat 0.03333 ± 0.001667 s^-1
Homo sapiens: histone-lysine N-methyltransferase (EC 2.1.1.43), SETD7 (Q8WTS6), TAF10 (Q12962). Source: Structural basis for the methylation site specificity of SET7/9 (PMID 16415881).
  - TAF10-K189 + S-Adenosyl-L-methionine => TAF10-[monomethyl]K189 + S-Adenosyl-L-homocysteine
  - TAF10-K189 + S-Adenosyl-L-methionine => TAF10-[monomethyl]K189 + S-Adenosyl-L-homocysteine; rate law Michaelis-Menten; recombinant; pH 7, 30 °C; concentration(S-Adenosyl-L-methionine) 5e-05 M, concentration(TAF10-K189) 5e-05 to 0.004 M, kcat/Km(TAF10-K189) 1.083e+09 ± 2e+08 M^-1 s^-1, Km(TAF10-K189) 2e-05 ± 2e-06 M, kcat 0.02167 ± 0.003333 s^-1
  - TAF10-K189 + S-Adenosyl-L-methionine => S-Adenosyl-L-homocysteine + TAF10-[monomethyl]K189
  - S-Adenosyl-L-methionine + TAF10-K189 => TAF10-[monomethyl]K189 + S-Adenosyl-L-homocysteine; rate law Michaelis-Menten; recombinant; pH 7, 30 °C; concentration(S-Adenosyl-L-methionine) 5e-05 M, kcat/Km(TAF10-K189) 4.167e+08 ± 1.167e+08 M^-1 s^-1, kcat 0.01167 ± 0.001667 s^-1, concentration(TAF10-K189) 5e-05 to 0.004 M, Km(TAF10-K189) 2.8e-05 ± 7e-06 M
  - S-Adenosyl-L-methionine + TAF10-K189 => S-Adenosyl-L-homocysteine + TAF10-[monomethyl]K189; rate law Michaelis-Menten; recombinant; pH 7, 30 °C; kcat 0.02 ± 0.001667 s^-1, Km(TAF10-K189) 9.4e-05 ± 9e-06 M, concentration(S-Adenosyl-L-methionine) 5e-05 M, concentration(TAF10-K189) 5e-05 to 0.004 M, kcat/Km(TAF10-K189) 2.167e+08 ± 3.333e+07 M^-1 s^-1
  - TAF10-K189 + S-Adenosyl-L-methionine => TAF10-[monomethyl]K189 + S-Adenosyl-L-homocysteine; rate law Michaelis-Menten; recombinant; pH 7, 30 °C; concentration(S-Adenosyl-L-methionine) 5e-05 M, concentration(TAF10-K189) 5e-05 to 0.004 M, kcat/Km(TAF10-K189) 1.25e+08 ± 1e+07 M^-1 s^-1, Km(TAF10-K189) 0.00016 ± 2e-06 M, kcat 0.02 ± 0.001667 s^-1
  - S-Adenosyl-L-methionine + TAF10-K189 => TAF10-[monomethyl]K189 + S-Adenosyl-L-homocysteine; rate law Michaelis-Menten; recombinant; pH 7, 30 °C; kcat/Km(TAF10-K189) 1.367e+08 ± 1.333e+07 M^-1 s^-1, concentration(TAF10-K189) 5e-05 to 0.004 M, concentration(S-Adenosyl-L-methionine) 5e-05 M, kcat 0.075 ± 0.003333 s^-1, Km(TAF10-K189) 0.00055 ± 5e-05 M
  - TAF10-K189 + S-Adenosyl-L-methionine => TAF10-[monomethyl]K189 + S-Adenosyl-L-homocysteine; rate law Michaelis-Menten; recombinant; pH 7, 30 °C; Km(TAF10-K189) 0.00058 ± 1e-05 M, concentration(TAF10-K189) 5e-05 to 0.004 M, concentration(S-Adenosyl-L-methionine) 5e-05 M, kcat 0.02167 ± 0.001667 s^-1, kcat/Km(TAF10-K189) 3.667e+07 ± 3.333e+06 M^-1 s^-1
  - TAF10-K189 + S-Adenosyl-L-methionine => S-Adenosyl-L-homocysteine + TAF10-[monomethyl]K189; rate law Michaelis-Menten; recombinant; pH 7, 30 °C; concentration(S-Adenosyl-L-methionine) 5e-05 M, kcat/Km(TAF10-K189) 1.383e+09 ± 2.5e+08 M^-1 s^-1, Km(TAF10-K189) 1.8e-05 ± 3e-06 M, kcat 0.025 ± 0.001667 s^-1, concentration(TAF10-K189) 5e-05 to 0.004 M